Pathway figure: Part of the central carbon metabolism network (CCM) in Mtb
Paper: Mycobacterium tuberculosis requires glyoxylate shunt and reverse methylcitrate cycle for lactate and pyruvate metabolism. Agnese Serafini, et al. Mol Microbiol. 2019 Oct;112(4):1284-1307. PMC6851703, Figure 1
Text mining of the figure suggests these Homo sapiens genes: DLAT, NF2, ENO4, ENO3, ENO1, ENO2, FBXO3, RASA1, H6PD, FLVCR1, PRKG1, SDHB, SDHA, CALR

Caption: Part of the central carbon metabolism network (CCM) in Mtb. Scheme depicting enzymes and metabolites of some CCM pathways. Gluconeogenesis and glycolysis in green; Krebs cycle in brown; glyoxylate shunt in violet; methylcitrate pathway in orange; GABA shunt in light blue; anaplerotic (Mez) and cataplerotic reactions (Mez and Pca) in grey. The directionality of pathways is indicated on the base of current scientific knowledge of bacteria grown in aerobic conditions. The enzymes are described in agreement with https://mycobrowser.epfl.ch/ or otherwise indicated. AceE (Rv2241): pyruvate dehydrogenase E1 component; AceAa/b (Rv1915/Rv1916): isocitrate lyase; Acn (Rv1475c): aconitase; DlaT (Rv2215): dihydrolipoamide acyltransferase, E2 component of pyruvate dehydrogenase; Eno (Rv1023): enolase; Fba (Rv0363c): fructose‐biphosphate aldolase; FrdABCD (Rv1552‐Rv1555): fumarate reductase; Fum (Rv1098c): fumarase; GabD1/2 (Rv0324c/Rv1731): succinate‐semialdehyde dehydrogenase; GabT (Rv2589): 4‐aminobutyrate aminotransferase; GadB (Rv3432c): glutamate decarboxylase; Gap (Rv1436): glyceraldehyde 3‐phosphate dehydrogenase; Gdh (Rv2476c): glutamate dehydrogenase; GlcB (Rv1837c): malate synthase; GlkA (Rv0650): glucokinase; GlpX (Rv1099c): fructose 1,6‐biphosphatase; GltA2 (Rv0896): citrate synthase; Gpm1 (Rv0489): phosphoglycerate mutase; Gpm2 (Rv3214): fructose 1,6‐biphosphatase; KorA/B (Rv2454c/Rv2455c)**: anaerobic α‐ketoglutarate dehydrogenase; HOAS (Rv1248c)***: 2‐hydroxy‐3‐oxoadipate synthase; Icd1/2 (Rv3339c/Rv0066c): isocitrate dehydrogenase; Icl1 (Rv0467): Isocitrate lyase; LldD2 (Rv1872c): lactate dehydrogenase; Lpdc (Rv0462): dihydrolipoamide dehydrogenase; Mez (Rv2332): malic enzyme; Mdh (Rv1240): malate dehydrogenase; Pca (Rv2967c): pyruvate carboxylase; PckA (Rv0211): phosphofructokinase; PfkA (Rv3010C): phospho‐fructokinase; Pgi (Rv0946): phospho‐glucose isomerase; Pgk (Rv1437): phosphoglycerate kinase; PpgK (Rv2702): polyphosphate glucokinase; PrpC (Rv1131): methyl‐citrate synthase; PrpD (Rv1130): methyl‐citrate dehydratase; PykA (Rv1617); pyruvate kinase; Sdh1/2 (Rv2047c‐Rv2049c/Rv3316‐3319): succinate dehydrogenase; Tpi (Rv1438): triosephosphate isomerase. GABA: 4‐aminobutyric acid. SSA: succinic semialdehyde. */**/***: see supplementary information.
